Pentose and glucuronate interconversions

Organism: Saccharomyces cerevisiae S288C
Source: YMDB

Proteins:
Xylulose kinase (XKS1, YGR194C, P42826); D-xylulose reductase (XYL2, YLR070C, Q07993); NADPH-dependent aldose reductase GRE3 (GRE3, YHR104W, P38715); Probable UTP--glucose-1-phosphate uridylyltransferase (YHL012W, P38709); UTP--glucose-1-phosphate uridylyltransferase (UGP1, YKL035W, P32861); Ribulose-phosphate 3-epimerase (RPE1, YJL121C, P46969); Polygalacturonase (PGU1, YJR153W, P47180)

Metabolites:
D-Glyceraldehyde 3-phosphate; Oxoglutaric acid; D-Xylulose; Pyruvic acid; Uridine diphosphate glucose; Glucose 1-phosphate; Dihydroxyacetone phosphate; Glycolaldehyde; Xylulose 5-phosphate; D-Xylitol; Gluconic acid; UDP-D-glucose; L-arabinitol; aldehydo-D-galacturonate; Xylitol; aldehydo-D-Xylose; D-gluconate; CDP-ribitol; L-Arabinose; Pectin; D-ribulose 5-phosphate; alpha-D-glucose 1-phosphate; gluconate; pyruvate

Reactions of these enzymes among the pathway's metabolites:
1. D-Xylulose + Adenosine triphosphate => Xylulose 5-phosphate + ADP + hydron; enzyme: Xylulose kinase (XKS1)
2. Xylulose 5-phosphate => D-ribulose 5-phosphate; enzyme: Ribulose-phosphate 3-epimerase (RPE1)
3. D-ribulose 5-phosphate <=> Xylulose 5-phosphate; enzyme: Ribulose-phosphate 3-epimerase (RPE1)